Reaction: H2O + 1-Naphthylacetic acid <-> Acetate + alpha-Naphthol (SABIO-RK)
MetaNetX Reaction: MNXR133958

Escherichia coli: S-formylglutathione hydrolase (EC 3.1.2.12).
  - 1-Naphthylacetic acid + H2O => alpha-Naphthol + Acetate; rate law Michaelis-Menten; recombinant; pH 8, 37 °C; Vmax 0.0001632 ± 9.333e-06 mol s^-1 g^-1, Km(1-Naphthylacetic acid) 0.00103 ± 0.00013 M, concentration(1-Naphthylacetic acid) 5e-06 to 0.0015 M, kcat 5.09 ± 0.29 s^-1, concentration(unknown compound) 0.002 to 0.01 mg/ml, kcat/Km(1-Naphthylacetic acid) 4940 M^-1 s^-1
Escherichia coli: S-formylglutathione hydrolase (EC 3.1.2.12), yeiG (P33018). Source: Molecular basis of formaldehyde detoxification. Characterization of two S-formylglutathione hydrolases from Escherichia coli, FrmB and YeiG (PMID 16567800).
  - 1-Naphthylacetic acid + H2O => alpha-Naphthol + Acetate
  - H2O + 1-Naphthylacetic acid => alpha-Naphthol + Acetate
  - H2O + 1-Naphthylacetic acid => Acetate + alpha-Naphthol
  values for wildtype YeiG, pH 8.0, 37.0 °C: Km(1-Naphthylacetic acid) 0.00103 M, kcat(1-Naphthylacetic acid) 5.09 s^-1, kcat/Km(1-Naphthylacetic acid) 4940 M^-1 s^-1
  values for mutant YeiG C26A, pH 8.0, 37.0 °C: Km(1-Naphthylacetic acid) 0.00106 M, kcat(1-Naphthylacetic acid) 5.12 s^-1, kcat/Km(1-Naphthylacetic acid) 3200 M^-1 s^-1
  values for mutant YeiG C54A, pH 8.0, 37.0 °C: Km(1-Naphthylacetic acid) 0.00128 M, kcat(1-Naphthylacetic acid) 5.1 s^-1, kcat/Km(1-Naphthylacetic acid) 3980 M^-1 s^-1
  values for mutant YeiG D80A, pH 8.0, 37.0 °C: Km(1-Naphthylacetic acid) 0.0008 M, kcat(1-Naphthylacetic acid) 2.17 s^-1, kcat/Km(1-Naphthylacetic acid) 2710 M^-1 s^-1
  values for mutant YeiG D199A, pH 8.0, 37.0 °C: Km(1-Naphthylacetic acid) 0.00101 M, kcat(1-Naphthylacetic acid) 2.96 s^-1, kcat/Km(1-Naphthylacetic acid) 2930 M^-1 s^-1
  values for mutant YeiG D218A, pH 8.0, 37.0 °C: Km(1-Naphthylacetic acid) 0.0013 M, kcat(1-Naphthylacetic acid) 3.81 s^-1, kcat/Km(1-Naphthylacetic acid) 2930 M^-1 s^-1
  values for mutant YeiG D255A, pH 8.0, 37.0 °C: Km(1-Naphthylacetic acid) 0.00054 M, kcat(1-Naphthylacetic acid) 2.23 s^-1, kcat/Km(1-Naphthylacetic acid) 4130 M^-1 s^-1
Homo sapiens: carboxylesterase (EC 3.1.1.1).
  - H2O + 1-Naphthylacetic acid => alpha-Naphthol + Acetate; rate law Michaelis-Menten; pH 7.4, 37 °C; Vmax 1.35e-06 ± 1e-07 mol s^-1 g^-1, Km(1-Naphthylacetic acid) 0.00026 ± 5e-05 M, Vmax/Km(1-Naphthylacetic acid) 51.67 s^-1 g^-1, concentration(1-Naphthylacetic acid) 1.5e-05 to 0.001 M
  - 1-Naphthylacetic acid + H2O => Acetate + alpha-Naphthol; rate law Michaelis-Menten; pH 7.4, 37 °C; Vmax 1.633e-06 ± 1e-07 mol s^-1 g^-1, concentration(1-Naphthylacetic acid) 1.5e-05 to 0.001 M, Km(1-Naphthylacetic acid) 0.00024 ± 4e-05 M, Vmax/Km(1-Naphthylacetic acid) 68.33 s^-1 g^-1
  - 1-Naphthylacetic acid + H2O => alpha-Naphthol + Acetate; rate law Michaelis-Menten; pH 7.4, 37 °C; Km(1-Naphthylacetic acid) 6.9e-05 ± 8e-06 M, Vmax 7.167e-07 ± 1.667e-08 mol s^-1 g^-1, concentration(1-Naphthylacetic acid) 1.5e-05 to 0.001 M, Vmax/Km(1-Naphthylacetic acid) 1033 s^-1 g^-1
  - 1-Naphthylacetic acid + H2O => Acetate + alpha-Naphthol; rate law Michaelis-Menten; pH 7.4, 37 °C; Vmax 8.667e-07 ± 3.333e-08 mol s^-1 g^-1, Km(1-Naphthylacetic acid) 7.8e-05 ± 8e-06 M, Vmax/Km(1-Naphthylacetic acid) 1117 s^-1 g^-1, concentration(1-Naphthylacetic acid) 1.5e-05 to 0.001 M
  - 1-Naphthylacetic acid + H2O => alpha-Naphthol + Acetate; rate law Michaelis-Menten; pH 7.4, 37 °C; Vmax 7.333e-07 ± 1.667e-08 mol s^-1 g^-1, Km(1-Naphthylacetic acid) 0.00032 ± 3e-05 M, Vmax/Km(1-Naphthylacetic acid) 23.33 s^-1 g^-1, concentration(1-Naphthylacetic acid) 1.5e-05 to 0.001 M
  - 1-Naphthylacetic acid + H2O => Acetate + alpha-Naphthol; rate law Substrate inhibition; pH 7.4, 37 °C; Vmax/Km(1-Naphthylacetic acid) 4.167e+04 s^-1 g^-1, Km(1-Naphthylacetic acid) 1.1e-05 ± 2e-06 M, concentration(1-Naphthylacetic acid) 1.5e-05 to 0.001 M, Ki(1-Naphthylacetic acid) 0.00172 ± 0.00038 M, Vmax 4.5e-05 ± 1.667e-06 mol s^-1 g^-1
  - H2O + 1-Naphthylacetic acid => alpha-Naphthol + Acetate; rate law Substrate inhibition; pH 7.4, 37 °C; Vmax 8.167e-06 ± 3e-07 mol s^-1 g^-1, Ki(1-Naphthylacetic acid) 0.00112 ± 2e-05 M, Vmax/Km(1-Naphthylacetic acid) 5500 s^-1 g^-1, concentration(1-Naphthylacetic acid) 1.5e-05 to 0.001 M, Km(1-Naphthylacetic acid) 1.5e-05 ± 2e-06 M
Homo sapiens: carboxylesterase (EC 3.1.1.1), CES1 (P23141). Source: Human monocyte carboxylesterase. Purification and kinetics (PMID 2246262).
  - 1-Naphthylacetic acid + H2O => Acetate + alpha-Naphthol; tissue monocyte; recombinant; pH 7.2, 25 °C; Km(1-Naphthylacetic acid) 0.00016 M, Vmax 0.000125 katal g^-1
  - 1-Naphthylacetic acid + H2O => Acetate + alpha-Naphthol; tissue monocyte; inhibited by Diphenyl carbonate; rate law Noncompetitive inhibition; recombinant; pH 7.2, 37 °C; kinact 0.0001833 s^-1, Kd(Diphenyl carbonate) 1.7e-06 M, Ki(Diphenyl carbonate) 3.7e-07 M
  - H2O + 1-Naphthylacetic acid => alpha-Naphthol + Acetate; tissue monocyte; inhibited by Triphenyl phosphate; rate law Competitive inhibition; recombinant; pH 7.2, 37 °C; Kd(Triphenyl phosphate) 3.2e-08 M, kinact 0.00055 s^-1, Ki(Triphenyl phosphate) 8e-09 M
  - H2O + 1-Naphthylacetic acid => alpha-Naphthol + Acetate; tissue monocyte; inhibited by Tetraphenylresorcinol diphosphate; rate law Competitive inhibition; recombinant; pH 7.2, 37 °C; Kd(Tetraphenylresorcinol diphosphate) 5.3e-10 M, Ki(Tetraphenylresorcinol diphosphate) 3.5e-10 M, kinact 0.0002333 s^-1
Rattus norvegicus: carboxylesterase (EC 3.1.1.1).
  - 1-Naphthylacetic acid + H2O => Acetate + alpha-Naphthol; rate law Michaelis-Menten; pH 7.4, 37 °C; Vmax/Km(1-Naphthylacetic acid) 9667 s^-1 g^-1, Vmax 2.5e-05 ± 1.167e-06 mol s^-1 g^-1, concentration(1-Naphthylacetic acid) 1.5e-05 to 0.001 M, Km(1-Naphthylacetic acid) 2.6e-05 ± 4e-06 M
  - H2O + 1-Naphthylacetic acid => alpha-Naphthol + Acetate; rate law Michaelis-Menten; pH 7.4, 37 °C; Vmax 4.667e-06 ± 1.833e-07 mol s^-1 g^-1, Vmax/Km(1-Naphthylacetic acid) 1667 s^-1 g^-1, Km(1-Naphthylacetic acid) 2.7e-05 ± 4e-06 M, concentration(1-Naphthylacetic acid) 1.5e-05 to 0.001 M
  - H2O + 1-Naphthylacetic acid => Acetate + alpha-Naphthol; rate law Michaelis-Menten; pH 7.4, 37 °C; concentration(1-Naphthylacetic acid) 1.5e-05 to 0.001 M, Vmax 3.167e-06 ± 1.667e-07 mol s^-1 g^-1, Vmax/Km(1-Naphthylacetic acid) 283.3 s^-1 g^-1, Km(1-Naphthylacetic acid) 0.00011 ± 1e-05 M
  - 1-Naphthylacetic acid + H2O => Acetate + alpha-Naphthol; rate law Substrate inhibition; pH 7.4, 37 °C; concentration(1-Naphthylacetic acid) 1.5e-05 to 0.001 M, Km(1-Naphthylacetic acid) 2.4e-05 ± 5e-06 M, Ki(1-Naphthylacetic acid) 0.00095 ± 0.00024 M, Vmax 0.0002083 ± 1.667e-05 mol s^-1 g^-1, Vmax/Km(1-Naphthylacetic acid) 8.833e+04 s^-1 g^-1
  - 1-Naphthylacetic acid + H2O => Acetate + alpha-Naphthol; rate law Substrate inhibition; pH 7.4, 37 °C; Ki(1-Naphthylacetic acid) 0.00147 ± 0.00029 M, concentration(1-Naphthylacetic acid) 1.5e-05 to 0.001 M, Vmax/Km(1-Naphthylacetic acid) 5667 s^-1 g^-1, Km(1-Naphthylacetic acid) 2.8e-05 ± 4e-06 M, Vmax 1.6e-05 ± 8.333e-07 mol s^-1 g^-1
Sus scrofa: carboxylesterase (EC 3.1.1.1).
  - H2O + 1-Naphthylacetic acid => alpha-Naphthol + Acetate; rate law Michaelis-Menten; pH 7.4, 37 °C; Km(1-Naphthylacetic acid) 8.5e-05 ± 2.3e-05 M, Vmax/Km(1-Naphthylacetic acid) 70 s^-1 g^-1, concentration(1-Naphthylacetic acid) 1.5e-05 to 0.001 M, Vmax 5.833e-07 ± 5e-08 mol s^-1 g^-1
  - H2O + 1-Naphthylacetic acid => alpha-Naphthol + Acetate; rate law Michaelis-Menten; pH 7.4, 37 °C; concentration(1-Naphthylacetic acid) 1.5e-05 to 0.001 M, Km(1-Naphthylacetic acid) 7.7e-05 ± 2.3e-05 M, Vmax 3.667e-07 ± 3.333e-08 mol s^-1 g^-1, Vmax/Km(1-Naphthylacetic acid) 48.33 s^-1 g^-1
  - 1-Naphthylacetic acid + H2O => alpha-Naphthol + Acetate; rate law Substrate inhibition; pH 7.4, 37 °C; concentration(1-Naphthylacetic acid) 1.5e-05 to 0.001 M, Km(1-Naphthylacetic acid) 1.7e-05 ± 3e-06 M, Vmax/Km(1-Naphthylacetic acid) 1017 s^-1 g^-1, Ki(1-Naphthylacetic acid) 0.00077 ± 0.00015 M, Vmax 1.833e-06 ± 1.667e-07 mol s^-1 g^-1
  - 1-Naphthylacetic acid + H2O => Acetate + alpha-Naphthol; rate law Substrate inhibition; pH 7.4, 37 °C; Km(1-Naphthylacetic acid) 2e-05 ± 5e-06 M, Vmax 1e-06 ± 1.167e-07 mol s^-1 g^-1, Vmax/Km(1-Naphthylacetic acid) 483.3 s^-1 g^-1, Ki(1-Naphthylacetic acid) 0.00059 ± 0.00023 M, concentration(1-Naphthylacetic acid) 1.5e-05 to 0.001 M
  - 1-Naphthylacetic acid + H2O => alpha-Naphthol + Acetate; rate law Michaelis-Menten; pH 7.4, 37 °C; Vmax 1.017e-07 ± 6.667e-09 mol s^-1 g^-1, concentration(1-Naphthylacetic acid) 1.5e-05 to 0.001 M, Km(1-Naphthylacetic acid) 0.00045 ± 7e-05 M, Vmax/Km(1-Naphthylacetic acid) 2.333 s^-1 g^-1
  - 1-Naphthylacetic acid + H2O => Acetate + alpha-Naphthol; rate law Michaelis-Menten; pH 7.4, 37 °C; Km(1-Naphthylacetic acid) 0.00029 ± 6e-05 M, Vmax 1.033e-07 ± 8.333e-09 mol s^-1 g^-1, concentration(1-Naphthylacetic acid) 1.5e-05 to 0.001 M, Vmax/Km(1-Naphthylacetic acid) 3.5 s^-1 g^-1
  - H2O + 1-Naphthylacetic acid => alpha-Naphthol + Acetate; rate law Substrate inhibition; pH 7.4, 37 °C; Ki(1-Naphthylacetic acid) 0.0006 ± 0.00023 M, concentration(1-Naphthylacetic acid) 1.5e-05 to 0.001 M, Vmax 0.000345 ± 4.833e-05 mol s^-1 g^-1, Vmax/Km(1-Naphthylacetic acid) 2e+05 s^-1 g^-1, Km(1-Naphthylacetic acid) 1.7e-05 ± 7e-06 M
  - 1-Naphthylacetic acid + H2O => Acetate + alpha-Naphthol; rate law Substrate inhibition; pH 7.4, 37 °C; Km(1-Naphthylacetic acid) 1.7e-05 ± 1e-05 M, Vmax 1.133e-05 ± 2.333e-06 mol s^-1 g^-1, Ki(1-Naphthylacetic acid) 0.0004 ± 0.00019 M, concentration(1-Naphthylacetic acid) 1.5e-05 to 0.001 M, Vmax/Km(1-Naphthylacetic acid) 6667 s^-1 g^-1